LPS lipid A biosynthesis in Exiguobacterium sp. (strain ATCC BAA-1283 / AT1b)

Class: Bacterial outer membrane biogenesis

Member: Bifunctional protein GlmU, gene glmU (EAT1b_1688), UniProt C4KZV1, EC 2.7.7.23, 2.3.1.157
  alpha-D-glucosamine 1-phosphate + acetyl-CoA = N-acetyl-alpha-D-glucosamine 1-phosphate + CoA + H(+) [RHEA:13725]
  N-acetyl-alpha-D-glucosamine 1-phosphate + UTP + H(+) = UDP-N-acetyl-alpha-D-glucosamine + diphosphate [RHEA:13509]
  Cofactors: Mg(2+)
  Location: Cytoplasm
  Function: Catalyzes the last two sequential reactions in the de novo biosynthetic pathway for UDP-N-acetylglucosamine (UDP-GlcNAc). The C-terminal domain catalyzes the transfer of acetyl group from acetyl coenzyme A to glucosamine-1-phosphate (GlcN-1-P) to produce N-acetylglucosamine-1-phosphate (GlcNAc-1-P), which is converted into UDP-GlcNAc by the transfer of uridine 5-monophosphate (from uridine 5-triphosphate), a reaction catalyzed by the N-terminal domain.
  Evidence for the pathway: by sequence model
